2,4-Dimethylphenol (cpd10281) in ModelSEED biochemistry

formula C8H10O, charge 0, mass 122.0; SMILES Cc1ccc(O)c(C)c1; InChIKey KUFFULVDNCHOFZ-UHFFFAOYSA-N

Synonyms: 1-Hydroxy-2,4-dimethylbenzene; 2,4-xylenol

KEGG C14582; MetaCyc CPD-18280

Consumed in:
- H2O + 2,4-Dimethylphenol + 2 Acceptor <=> 2 Donor-H2 + 4-hydroxy-3-methylbenzaldehyde (rxn41565, EC 1.17.99.-)
- H2O + 2,4-Dimethylphenol + Acceptor <=> Donor-H2 + 4-hydroxy-3-methylbenzyl alcohol (rxn44950)